Cyclic 2,3-diphosphoglycerate biosynthesis in Thermococcus kodakarensis (strain ATCC BAA-918 / JCM 12380 / KOD1) (Pyrococcus kodakaraensis (strain KOD1))

Class: Thermoadapter biosynthesis

Sub-pathway: cyclic 2,3-diphosphoglycerate from 2-phospho-D-glycerate
Step 1 of 2: 2-phosphoglycerate kinase, gene pgk2 (TK1038), UniProt Q5JDW9, EC 2.7.2.16
  (2R)-2-phosphoglycerate + ATP = (2R)-2,3-bisphosphoglycerate + ADP + H(+) [RHEA:42408]
  Cofactors: a divalent metal cation
  Evidence for the pathway: by sequence model
